A KEGG ortholog group

[Functional classification]
KEGG Orthology (KO) > Brite Hierarchies > Protein families: genetic information processing > Transcription factors
Transcription factors > Prokaryotic type > Helix-turn-helix > CRP/FNR family

This ortholog is CRP/FNR family transcriptional regulator, carbon monoxide oxidation system transcription regulator.
KEGG ortholog K21555
Symbol: cooA

[Cross-references]
COG: COG0664

[References]
Shelver D et al. Carbon monoxide-induced activation of gene expression in Rhodospirillum rubrum requires the product of cooA, a member of the cyclic AMP receptor protein family of transcriptional regulators. J Bacteriol 177:2157-63 (1995) PMID:7721706
